# ArcA-Phosphorylated DNA-binding transcriptional dual regulator (Aerobic respiration control protein ArcA, arcA, UniProt P0A9Q1)

Organism: Escherichia coli K-12
Cofactors: Phosphate

## Reactions it takes part in
ArcA + ArcB => ArcA-Phosphorylated DNA-binding transcriptional dual regulator

## Regulation
ArcA-Phosphorylated DNA-binding transcriptional dual regulator activates (+) Promoter

## Function
Member of the two-component regulatory system ArcB/ArcA. Represses a wide variety of aerobic enzymes under anaerobic conditions. Controls the resistance of E.coli to dyes; required for expression of the alkaline phosphatase and sex factor F genes; It also may be involved in the osmoregulation of envelope proteins. When activated by ArcB, it negatively regulates the expression of genes of aerobic function. Activates the transcription of the plfB operon by binding to its promoter.